MNXR172752: aspartate-semialdehyde dehydrogenase

Reaction: NADH (MNXM10) + 4-phospho-L-aspartate (MNXM1177) + H(+) (MNXM1) = L-aspartate 4-semialdehyde (MNXM361) + NAD(+) (MNXM8) + phosphate (MNXM9)
Mass and charge balanced.
Compounds:
- NADH (MNXM10; chebi:57945), C21H27N7O14P2, charge -2, SMILES NC(=O)C1=CN([C@@H]2O[C@H](COP(=O)([O-])OP(=O)([O-])OC[C@H]3O[C@@H](N4C=NC5=C4N=CN=C5N)[C@H](O)[C@@H]3O)[C@@H](O)[C@H]2O)C=CC1
- 4-phospho-L-aspartate (MNXM1177; chebi:57535), C4H6NO7P, charge -2, SMILES [NH3+][C@@H](CC(=O)OP(=O)([O-])[O-])C(=O)[O-]
- H(+) (MNXM1; mnx:PROTON), H, charge 1, SMILES [H+]
- L-aspartate 4-semialdehyde (MNXM361; chebi:537519), C4H7NO3, charge 0, SMILES [NH3+][C@@H](CC=O)C(=O)[O-]
- NAD(+) (MNXM8; chebi:57540), C21H26N7O14P2, charge -1, SMILES NC(=O)C1=CC=C[N+]([C@@H]2O[C@H](COP(=O)([O-])OP(=O)([O-])OC[C@H]3O[C@@H](N4C=NC5=C4N=CN=C5N)[C@H](O)[C@@H]3O)[C@@H](O)[C@H]2O)=C1
- phosphate (MNXM9; chebi:43474), HO4P, charge -2, SMILES [H]OP(=O)([O-])[O-]
EC numbers: 1.2.1.11 (aspartate-semialdehyde dehydrogenase)

The same reaction in each source database:
- SABIO-RK 14950: Phosphate + NAD+ + L-Aspartate 4-semialdehyde = NADH + H+ + 4-Phospho-L-aspartate
